Curated chemical-gene interactions, Comparative Toxicogenomics Database
Organism: Danio rerio

The compound results in decreased expression of mRNA:
- ambra1a, ambra1b, bcl2a, bdnf, bnip3, gdnfa, mbpa, prkn, sqstm1 (PMID 36661244)
- gck, nampt1, nampt2, nmnat1, nmnat2, nmnat3, pklr, prkag3b (PMID 38925209)
- slc6a3, TH1 (PMID 31905670)
- th (PMID 23062100)

The compound results in increased expression of mRNA:
- baxa, becn1, casp3a, casp7, casp9, cyc1, gja1b, map1lc3a, mtor, sncaip, ulk1b (PMID 36661244)
- atf4a, ddit3, g6pc1a.1, pck1, pfkfb4b, ppp1r3ab, prkag2b, trib3 (PMID 38925209)
- tp53 (PMID 31905670)

The compound results in decreased expression of protein:
- gclc, gclm, hmox1a, nfe2l2a, ptenb (PMID 32147576)
- th (PMID 23062100)

The compound results in increased expression of protein:
- ddit3 (PMID 38925209)
- park7 (PMID 32147576)

The compound results in decreased phosphorylation of protein:
- akt1 (PMID 32147576)

Interactions in context:
- brusatol inhibits the reaction [Rosmarinic Acid inhibits the reaction [the compound results in decreased phosphorylation of AKT1 protein]] (PMID 32147576)
- Rosmarinic Acid inhibits the reaction [the compound results in decreased phosphorylation of AKT1 protein] (PMID 32147576)
- Qilong inhibits the reaction [the compound results in decreased expression of AMBRA1A mRNA] (PMID 36661244)
- Qilong inhibits the reaction [the compound results in decreased expression of AMBRA1B mRNA] (PMID 36661244)
- nicotinamide-beta-riboside inhibits the reaction [the compound results in increased expression of ATF4A mRNA] (PMID 38925209)
- Qilong inhibits the reaction [the compound results in increased expression of BAXA mRNA] (PMID 36661244)
- Qilong inhibits the reaction [the compound results in decreased expression of BDNF mRNA] (PMID 36661244)
- Qilong inhibits the reaction [the compound results in increased expression of BECN1 mRNA] (PMID 36661244)
- Qilong inhibits the reaction [the compound results in decreased expression of BNIP3 mRNA] (PMID 36661244)
- Qilong inhibits the reaction [the compound results in increased expression of CASP3 mRNA] (PMID 36661244)
- Qilong inhibits the reaction [the compound results in increased expression of CASP7 mRNA] (PMID 36661244)
- Qilong inhibits the reaction [the compound results in increased expression of CASP9 mRNA] (PMID 36661244)
- Qilong inhibits the reaction [the compound results in increased expression of CYC1 mRNA] (PMID 36661244)
- nicotinamide-beta-riboside inhibits the reaction [the compound results in increased expression of DDIT3 mRNA] (PMID 38925209)
- nicotinamide-beta-riboside inhibits the reaction [the compound results in increased expression of DDIT3 protein] (PMID 38925209)
- nicotinamide-beta-riboside inhibits the reaction [the compound results in increased expression of G6PC1A.1 mRNA] (PMID 38925209)
- nicotinamide-beta-riboside inhibits the reaction [the compound results in decreased expression of GCK mRNA] (PMID 38925209)
- brusatol inhibits the reaction [Rosmarinic Acid inhibits the reaction [the compound results in decreased expression of GCLC protein]] (PMID 32147576)
- Rosmarinic Acid inhibits the reaction [the compound results in decreased expression of GCLC protein] (PMID 32147576)
- brusatol inhibits the reaction [Rosmarinic Acid inhibits the reaction [the compound results in decreased expression of GCLM protein]] (PMID 32147576)
- Rosmarinic Acid inhibits the reaction [the compound results in decreased expression of GCLM protein] (PMID 32147576)
- Qilong inhibits the reaction [the compound results in decreased expression of GDNFA mRNA] (PMID 36661244)
- Qilong inhibits the reaction [the compound results in increased expression of GJA1 mRNA] (PMID 36661244)
- brusatol inhibits the reaction [Rosmarinic Acid inhibits the reaction [the compound results in decreased expression of HMOX1 protein]] (PMID 32147576)
- Rosmarinic Acid inhibits the reaction [the compound results in decreased expression of HMOX1 protein] (PMID 32147576)
- Qilong inhibits the reaction [the compound results in increased expression of MAP1LC3A mRNA] (PMID 36661244)
- Qilong inhibits the reaction [the compound results in decreased expression of MBPA mRNA] (PMID 36661244)
- Qilong inhibits the reaction [the compound results in increased expression of MTOR mRNA] (PMID 36661244)
- nicotinamide-beta-riboside inhibits the reaction [the compound results in decreased expression of NAMPT1 mRNA] (PMID 38925209)
- nicotinamide-beta-riboside inhibits the reaction [the compound results in decreased expression of NAMPT2 mRNA] (PMID 38925209)
- brusatol inhibits the reaction [Rosmarinic Acid inhibits the reaction [the compound results in decreased expression of NFE2L2A protein]] (PMID 32147576)
- Rosmarinic Acid inhibits the reaction [the compound results in decreased expression of NFE2L2A protein] (PMID 32147576)
- nicotinamide-beta-riboside inhibits the reaction [the compound results in decreased expression of NMNAT1 mRNA] (PMID 38925209)
- nicotinamide-beta-riboside inhibits the reaction [the compound results in decreased expression of NMNAT2 mRNA] (PMID 38925209)
- nicotinamide-beta-riboside inhibits the reaction [the compound results in decreased expression of NMNAT3 mRNA] (PMID 38925209)
- brusatol inhibits the reaction [Rosmarinic Acid promotes the reaction [the compound results in increased expression of PARK7 protein]] (PMID 32147576)
- Rosmarinic Acid promotes the reaction [the compound results in increased expression of PARK7 protein] (PMID 32147576)
- nicotinamide-beta-riboside inhibits the reaction [the compound results in increased expression of PCK1 mRNA] (PMID 38925209)
- nicotinamide-beta-riboside inhibits the reaction [the compound results in increased expression of PFKFB4B mRNA] (PMID 38925209)
- nicotinamide-beta-riboside inhibits the reaction [the compound results in decreased expression of PKLR mRNA] (PMID 38925209)
- nicotinamide-beta-riboside inhibits the reaction [the compound results in increased expression of PPP1R3AB mRNA] (PMID 38925209)
- nicotinamide-beta-riboside inhibits the reaction [the compound results in increased expression of PRKAG2B mRNA] (PMID 38925209)
- nicotinamide-beta-riboside inhibits the reaction [the compound results in decreased expression of PRKAG3B mRNA] (PMID 38925209)
- Qilong inhibits the reaction [the compound results in decreased expression of PRKN mRNA] (PMID 36661244)
- brusatol inhibits the reaction [Rosmarinic Acid promotes the reaction [the compound results in decreased expression of PTEN protein]] (PMID 32147576)
- Rosmarinic Acid promotes the reaction [the compound results in decreased expression of PTEN protein] (PMID 32147576)
- Qilong inhibits the reaction [the compound results in increased expression of SNCAIP mRNA] (PMID 36661244)
- Qilong inhibits the reaction [the compound results in decreased expression of SQSTM1 mRNA] (PMID 36661244)
- 3-(4-dimethylaminobenzylidene)-1,3-dihydroindol-2-one inhibits the reaction [the compound results in decreased expression of TH mRNA] (PMID 23062100)
- 3-(4-dimethylaminobenzylidene)-1,3-dihydroindol-2-one inhibits the reaction [the compound results in decreased expression of TH protein] (PMID 23062100)
- brusatol inhibits the reaction [Rosmarinic Acid inhibits the reaction [the compound results in decreased expression of TH protein]] (PMID 32147576)
- Rosmarinic Acid inhibits the reaction [the compound results in decreased expression of TH protein] (PMID 32147576)
- nicotinamide-beta-riboside inhibits the reaction [the compound results in increased expression of TRIB3 mRNA] (PMID 38925209)
- Qilong inhibits the reaction [the compound results in increased expression of ULK1B mRNA] (PMID 36661244)

Effects on cell and tissue processes:
- the compound affects amide metabolic process, in Embryo, Nonmammalian (PMID 38925209)
- [the compound affects amide metabolic process] which results in increased abundance of Tolbutamide, in Embryo, Nonmammalian (PMID 38925209)
- nicotinamide-beta-riboside inhibits the reaction [[the compound affects amide metabolic process] which results in increased abundance of Tolbutamide], in Embryo, Nonmammalian (PMID 38925209)
- the compound affects amine metabolic process, in Embryo, Nonmammalian (PMID 38925209)
- [the compound affects amine metabolic process] which results in decreased abundance of Betaine, in Embryo, Nonmammalian (PMID 38925209)
- [the compound affects amine metabolic process] which results in increased abundance of Diphenylamine, in Embryo, Nonmammalian (PMID 38925209)
- [the compound affects amine metabolic process] which results in increased abundance of Edetic Acid, in Embryo, Nonmammalian (PMID 38925209)
- nicotinamide-beta-riboside inhibits the reaction [[the compound affects amine metabolic process] which results in decreased abundance of Betaine], in Embryo, Nonmammalian (PMID 38925209)
- nicotinamide-beta-riboside inhibits the reaction [[the compound affects amine metabolic process] which results in increased abundance of Diphenylamine], in Embryo, Nonmammalian (PMID 38925209)
- nicotinamide-beta-riboside inhibits the reaction [[the compound affects amine metabolic process] which results in increased abundance of Edetic Acid], in Embryo, Nonmammalian (PMID 38925209)
- the compound affects amino acid metabolic process, in Embryo, Nonmammalian (PMID 38925209)
- [the compound affects amino acid metabolic process] which results in decreased abundance of 5-aminovaleric acid, in Embryo, Nonmammalian (PMID 38925209)
- [the compound affects amino acid metabolic process] which results in decreased abundance of N-lauroylalanine, in Embryo, Nonmammalian (PMID 38925209)
- [the compound affects amino acid metabolic process] which results in increased abundance of Cystathionine, in Embryo, Nonmammalian (PMID 38925209)
- nicotinamide-beta-riboside inhibits the reaction [[the compound affects amino acid metabolic process] which results in decreased abundance of 5-aminovaleric acid], in Embryo, Nonmammalian (PMID 38925209)
- nicotinamide-beta-riboside inhibits the reaction [[the compound affects amino acid metabolic process] which results in decreased abundance of N-lauroylalanine], in Embryo, Nonmammalian (PMID 38925209)
- nicotinamide-beta-riboside inhibits the reaction [[the compound affects amino acid metabolic process] which results in increased abundance of Cystathionine], in Embryo, Nonmammalian (PMID 38925209)
- the compound results in increased apoptotic process, in Brain (PMID 36661244)
- G(M1) Ganglioside inhibits the reaction [the compound results in increased apoptotic process], in Brain (PMID 36661244)
- Qilong inhibits the reaction [the compound results in increased apoptotic process], in Brain (PMID 36661244)
- the compound affects carbohydrate metabolic process, in Embryo, Nonmammalian (PMID 38925209)
- [the compound affects carbohydrate metabolic process] which results in decreased abundance of chitobiose, in Embryo, Nonmammalian (PMID 38925209)
- [the compound affects carbohydrate metabolic process] which results in decreased abundance of isomaltulose, in Embryo, Nonmammalian (PMID 38925209)
- nicotinamide-beta-riboside inhibits the reaction [[the compound affects carbohydrate metabolic process] which results in decreased abundance of chitobiose], in Embryo, Nonmammalian (PMID 38925209)
- nicotinamide-beta-riboside inhibits the reaction [[the compound affects carbohydrate metabolic process] which results in decreased abundance of isomaltulose], in Embryo, Nonmammalian (PMID 38925209)
- the compound affects carboxylic acid metabolic process, in Embryo, Nonmammalian (PMID 38925209)
- [the compound affects carboxylic acid metabolic process] which results in decreased abundance of glutaric acid, in Embryo, Nonmammalian (PMID 38925209)
- [the compound affects carboxylic acid metabolic process] which results in decreased abundance of methylsuccinic acid, in Embryo, Nonmammalian (PMID 38925209)
- [the compound affects carboxylic acid metabolic process] which results in increased abundance of 4-hydroxybutyric acid, in Embryo, Nonmammalian (PMID 38925209)
- [the compound affects carboxylic acid metabolic process] which results in increased abundance of tributyl citrate, in Embryo, Nonmammalian (PMID 38925209)
- nicotinamide-beta-riboside inhibits the reaction [[the compound affects carboxylic acid metabolic process] which results in decreased abundance of glutaric acid], in Embryo, Nonmammalian (PMID 38925209)
- nicotinamide-beta-riboside inhibits the reaction [[the compound affects carboxylic acid metabolic process] which results in decreased abundance of methylsuccinic acid], in Embryo, Nonmammalian (PMID 38925209)
- nicotinamide-beta-riboside inhibits the reaction [[the compound affects carboxylic acid metabolic process] which results in increased abundance of 4-hydroxybutyric acid], in Embryo, Nonmammalian (PMID 38925209)
- nicotinamide-beta-riboside inhibits the reaction [[the compound affects carboxylic acid metabolic process] which results in increased abundance of tributyl citrate], in Embryo, Nonmammalian (PMID 38925209)
- the compound results in increased cell death, in Diencephalon, Dopaminergic Neurons (PMID 23062100)
- 3-(4-dimethylaminobenzylidene)-1,3-dihydroindol-2-one inhibits the reaction [the compound results in increased cell death], in Diencephalon, Dopaminergic Neurons (PMID 23062100)
- 7-nitroindazole inhibits the reaction [the compound results in increased cell death], in Diencephalon, Dopaminergic Neurons (PMID 23062100)
- the compound affects embryo development, in Embryo, Nonmammalian (PMID 38925209)
- nicotinamide-beta-riboside inhibits the reaction [the compound affects embryo development], in Embryo, Nonmammalian (PMID 38925209)
- the compound affects fatty acid metabolic process, in Embryo, Nonmammalian (PMID 38925209)
- [the compound affects fatty acid metabolic process] which results in increased abundance of hexadecanedioic acid, in Embryo, Nonmammalian (PMID 38925209)
- nicotinamide-beta-riboside inhibits the reaction [[the compound affects fatty acid metabolic process] which results in increased abundance of hexadecanedioic acid], in Embryo, Nonmammalian (PMID 38925209)
- the compound affects glutathione biosynthetic process, in Embryo, Nonmammalian (PMID 32147576)
- [the compound affects glutathione biosynthetic process] which results in decreased abundance of Glutathione, in Embryo, Nonmammalian (PMID 32147576)
- brusatol inhibits the reaction [Rosmarinic Acid inhibits the reaction [[the compound affects glutathione biosynthetic process] which results in decreased abundance of Glutathione]], in Embryo, Nonmammalian (PMID 32147576)
- Rosmarinic Acid inhibits the reaction [[the compound affects glutathione biosynthetic process] which results in decreased abundance of Glutathione], in Embryo, Nonmammalian (PMID 32147576)
- the compound affects heart development, in Heart (PMID 31905670)
- the compound affects heterocycle metabolic process, in Embryo, Nonmammalian (PMID 38925209)
- [the compound affects heterocycle metabolic process] which results in decreased abundance of didesethylflurazepam, in Embryo, Nonmammalian (PMID 38925209)
- [the compound affects heterocycle metabolic process] which results in decreased abundance of isonicotinamide, in Embryo, Nonmammalian (PMID 38925209)
- [the compound affects heterocycle metabolic process] which results in decreased abundance of Isonicotinic Acids, in Embryo, Nonmammalian (PMID 38925209)
- [the compound affects heterocycle metabolic process] which results in decreased abundance of Niacin, in Embryo, Nonmammalian (PMID 38925209)
- [the compound affects heterocycle metabolic process] which results in decreased abundance of Niacinamide, in Embryo, Nonmammalian (PMID 38925209)
- [the compound affects heterocycle metabolic process] which results in increased abundance of Methylene Blue, in Embryo, Nonmammalian (PMID 38925209)
- nicotinamide-beta-riboside inhibits the reaction [[the compound affects heterocycle metabolic process] which results in decreased abundance of didesethylflurazepam], in Embryo, Nonmammalian (PMID 38925209)
- nicotinamide-beta-riboside inhibits the reaction [[the compound affects heterocycle metabolic process] which results in decreased abundance of isonicotinamide], in Embryo, Nonmammalian (PMID 38925209)
- nicotinamide-beta-riboside inhibits the reaction [[the compound affects heterocycle metabolic process] which results in decreased abundance of Isonicotinic Acids], in Embryo, Nonmammalian (PMID 38925209)
- nicotinamide-beta-riboside inhibits the reaction [[the compound affects heterocycle metabolic process] which results in decreased abundance of Niacin], in Embryo, Nonmammalian (PMID 38925209)
- nicotinamide-beta-riboside inhibits the reaction [[the compound affects heterocycle metabolic process] which results in decreased abundance of Niacinamide], in Embryo, Nonmammalian (PMID 38925209)
- nicotinamide-beta-riboside inhibits the reaction [[the compound affects heterocycle metabolic process] which results in increased abundance of Methylene Blue], in Embryo, Nonmammalian (PMID 38925209)
- the compound affects hydrocarbon metabolic process, in Embryo, Nonmammalian (PMID 38925209)
- [the compound affects hydrocarbon metabolic process] which results in decreased abundance of 1-naphthol, in Embryo, Nonmammalian (PMID 38925209)
- [the compound affects hydrocarbon metabolic process] which results in decreased abundance of 2-naphthol, in Embryo, Nonmammalian (PMID 38925209)
- [the compound affects hydrocarbon metabolic process] which results in increased abundance of Phloroglucinol, in Embryo, Nonmammalian (PMID 38925209)
- nicotinamide-beta-riboside inhibits the reaction [[the compound affects hydrocarbon metabolic process] which results in decreased abundance of 1-naphthol], in Embryo, Nonmammalian (PMID 38925209)
- nicotinamide-beta-riboside inhibits the reaction [[the compound affects hydrocarbon metabolic process] which results in decreased abundance of 2-naphthol], in Embryo, Nonmammalian (PMID 38925209)
- nicotinamide-beta-riboside inhibits the reaction [[the compound affects hydrocarbon metabolic process] which results in increased abundance of Phloroglucinol], in Embryo, Nonmammalian (PMID 38925209)
- the compound affects lactone metabolic process, in Embryo, Nonmammalian (PMID 38925209)
- [the compound affects lactone metabolic process] which results in increased abundance of epothilone A, in Embryo, Nonmammalian (PMID 38925209)
- nicotinamide-beta-riboside inhibits the reaction [[the compound affects lactone metabolic process] which results in increased abundance of epothilone A], in Embryo, Nonmammalian (PMID 38925209)
- the compound affects larval locomotory behavior (PMID 31905670)
- [the compound affects larval locomotory behavior] which affects swimming behavior (PMID 31905670)
- the compound results in decreased larval locomotory behavior (PMID 36661244)
- G(M1) Ganglioside inhibits the reaction [the compound results in decreased larval locomotory behavior] (PMID 36661244)
- Qilong inhibits the reaction [the compound results in decreased larval locomotory behavior] (PMID 36661244)
- the compound affects lipid catabolic process, in Embryo, Nonmammalian (PMID 32147576)
- [the compound affects lipid catabolic process] which results in increased abundance of Malondialdehyde, in Embryo, Nonmammalian (PMID 32147576)
- brusatol inhibits the reaction [Rosmarinic Acid inhibits the reaction [[the compound affects lipid catabolic process] which results in increased abundance of Malondialdehyde]], in Embryo, Nonmammalian (PMID 32147576)
- Rosmarinic Acid inhibits the reaction [[the compound affects lipid catabolic process] which results in increased abundance of Malondialdehyde], in Embryo, Nonmammalian (PMID 32147576)
- the compound results in decreased locomotion, in Embryo, Nonmammalian (PMID 32147576)
- [the compound results in decreased locomotion] which results in decreased swimming, in Embryo, Nonmammalian (PMID 32147576)
- brusatol inhibits the reaction [Rosmarinic Acid inhibits the reaction [the compound results in decreased locomotion]], in Embryo, Nonmammalian (PMID 32147576)
- brusatol inhibits the reaction [Rosmarinic Acid inhibits the reaction [[the compound results in decreased locomotion] which results in decreased swimming]], in Embryo, Nonmammalian (PMID 32147576)
- Rosmarinic Acid inhibits the reaction [the compound results in decreased locomotion], in Embryo, Nonmammalian (PMID 32147576)
- Rosmarinic Acid inhibits the reaction [[the compound results in decreased locomotion] which results in decreased swimming], in Embryo, Nonmammalian (PMID 32147576)
- the compound affects locomotion involved in locomotory behavior, in Embryo, Nonmammalian (PMID 38925209)
- nicotinamide-beta-riboside inhibits the reaction [the compound affects locomotion involved in locomotory behavior], in Embryo, Nonmammalian (PMID 38925209)
- the compound affects NAD metabolic process, in Embryo, Nonmammalian (PMID 38925209)
- [the compound affects NAD metabolic process] which results in decreased abundance of NAD, in Embryo, Nonmammalian (PMID 38925209)
- nicotinamide-beta-riboside inhibits the reaction [[the compound affects NAD metabolic process] which results in decreased abundance of NAD], in Embryo, Nonmammalian (PMID 38925209)
- the compound affects neuron cellular homeostasis, in Embryo, Nonmammalian, Brain, Dopaminergic Neurons (PMID 32147576)
- brusatol inhibits the reaction [Rosmarinic Acid inhibits the reaction [the compound affects neuron cellular homeostasis]], in Embryo, Nonmammalian, Brain, Dopaminergic Neurons (PMID 32147576)
- Rosmarinic Acid inhibits the reaction [the compound affects neuron cellular homeostasis], in Embryo, Nonmammalian, Brain, Dopaminergic Neurons (PMID 32147576)
- the compound results in increased neuron death, in Diencephalon, Dopaminergic Neurons (PMID 31905670)
- the compound affects neuron development, in Embryo, Nonmammalian, Motor Neurons (PMID 38925209)
- nicotinamide-beta-riboside inhibits the reaction [the compound affects neuron development], in Embryo, Nonmammalian, Motor Neurons (PMID 38925209)
- the compound results in decreased neuron projection development, in Dopaminergic Neurons (PMID 36661244)
- G(M1) Ganglioside inhibits the reaction [the compound results in decreased neuron projection development], in Dopaminergic Neurons (PMID 36661244)
- Qilong inhibits the reaction [the compound results in decreased neuron projection development], in Dopaminergic Neurons (PMID 36661244)
- the compound results in decreased neuron projection extension, in Embryo, Nonmammalian, Motor Neurons (PMID 38925209)
- nicotinamide-beta-riboside inhibits the reaction [the compound results in decreased neuron projection extension], in Embryo, Nonmammalian, Motor Neurons (PMID 38925209)
- the compound affects phospholipid metabolic process, in Embryo, Nonmammalian (PMID 38925209)
- [the compound affects phospholipid metabolic process] which results in decreased abundance of Glycerylphosphorylcholine, in Embryo, Nonmammalian (PMID 38925209)
- nicotinamide-beta-riboside inhibits the reaction [[the compound affects phospholipid metabolic process] which results in decreased abundance of Glycerylphosphorylcholine], in Embryo, Nonmammalian (PMID 38925209)
- the compound affects purine nucleoside metabolic process, in Embryo, Nonmammalian (PMID 38925209)
- [the compound affects purine nucleoside metabolic process] which results in increased abundance of 5'-methylthioadenosine, in Embryo, Nonmammalian (PMID 38925209)
- nicotinamide-beta-riboside inhibits the reaction [[the compound affects purine nucleoside metabolic process] which results in increased abundance of 5'-methylthioadenosine], in Embryo, Nonmammalian (PMID 38925209)
- the compound affects pyrimidine nucleoside metabolic process, in Embryo, Nonmammalian (PMID 38925209)
- [the compound affects pyrimidine nucleoside metabolic process] which results in decreased abundance of Cytarabine, in Embryo, Nonmammalian (PMID 38925209)
- nicotinamide-beta-riboside inhibits the reaction [[the compound affects pyrimidine nucleoside metabolic process] which results in decreased abundance of Cytarabine], in Embryo, Nonmammalian (PMID 38925209)
- the compound affects reactive oxygen species metabolic process, in Embryo, Nonmammalian, Intracellular Space (PMID 32147576)
- [the compound affects reactive oxygen species metabolic process] which results in increased abundance of Reactive Oxygen Species, in Embryo, Nonmammalian, Intracellular Space (PMID 32147576)
- brusatol inhibits the reaction [Rosmarinic Acid inhibits the reaction [[the compound affects reactive oxygen species metabolic process] which results in increased abundance of Reactive Oxygen Species]], in Embryo, Nonmammalian, Intracellular Space (PMID 32147576)
- Rosmarinic Acid inhibits the reaction [[the compound affects reactive oxygen species metabolic process] which results in increased abundance of Reactive Oxygen Species], in Embryo, Nonmammalian, Intracellular Space (PMID 32147576)
- the compound affects regulation of response to endoplasmic reticulum stress, in Embryo, Nonmammalian, Endoplasmic Reticulum, Myoblasts (PMID 38925209)
- nicotinamide-beta-riboside inhibits the reaction [the compound affects regulation of response to endoplasmic reticulum stress], in Embryo, Nonmammalian, Endoplasmic Reticulum, Myoblasts (PMID 38925209)
- the compound results in decreased swimming, in Embryo, Nonmammalian (PMID 32147576)
- brusatol inhibits the reaction [Rosmarinic Acid inhibits the reaction [the compound results in decreased swimming]], in Embryo, Nonmammalian (PMID 32147576)
- Rosmarinic Acid inhibits the reaction [the compound results in decreased swimming], in Embryo, Nonmammalian (PMID 32147576)

Compound: 1-Methyl-4-phenyl-1,2,3,6-tetrahydropyridine (MeSH D015632)
